MNXR95599: AGPAT1 18 2 18 2

Reaction: Pa hs 18 2 18 2 + CoA = Alpha hs 18 2 + (9Z,12Z)-octadecadienoyl-CoA
Not balanced or not checked.
Compounds:
- Pa hs 18 2 18 2 (MNXM147256; biggM:pa_hs_18_2_18_2)
- CoA (MNXM727276; chebi:57287), C21H32N7O16P3S, charge -4, SMILES CC(C)(COP(=O)([O-])OP(=O)([O-])OC[C@H]1O[C@@H](N2C=NC3=C2N=CN=C3N)[C@H](O)[C@@H]1OP(=O)([O-])[O-])[C@@H](O)C(=O)NCCC(=O)NCCS
- Alpha hs 18 2 (MNXM147430; biggM:alpha_hs_18_2)
- (9Z,12Z)-octadecadienoyl-CoA (MNXM735506; chebi:57383), C39H62N7O17P3S, charge -4, SMILES CCCCC/C=C\C/C=C\CCCCCCCC(=O)SCCNC(=O)CCNC(=O)[C@H](O)C(C)(C)COP(=O)([O-])OP(=O)([O-])OC[C@H]1O[C@@H](N2C=NC3=C2N=CN=C3N)[C@H](O)[C@@H]1OP(=O)([O-])[O-]

The same reaction in each source database:
- BiGG AGPAT1_18_2_18_2 (AGPAT1 18 2 18 2): Coenzyme A + Pa hs 18 2 18 2[c] = Linoleic coenzyme A + Alpha hs 18 2[c]
